MNXR179015: TRANS-RXNAVI-27596.ce.brachyexp.CHITOBIOSE_CHITOBIOSE

Reaction: PMF (MNXM01) [side 1] + N,N'-diacetylchitobiose (MNXM1106005) [side 2] = PMF (MNXM01) [side 2] + N,N'-diacetylchitobiose (MNXM1106005) [side 1]
Mass and charge balanced. Transport between compartments.
Compounds:
- PMF (MNXM01; mnx:PMF), H, charge 1, SMILES [H+]
- N,N'-diacetylchitobiose (MNXM1106005; chebi:28681), C16H28N2O11, charge 0, SMILES CC(=O)N[C@H]1[C@H](O[C@H]2[C@H](O)[C@@H](NC(C)=O)C(O)O[C@@H]2CO)O[C@H](CO)[C@@H](O)[C@@H]1O

The same reaction in each source database:
- ModelSEED rxn29830 (TRANS-RXNAVI-27596.ce.brachyexp.CHITOBIOSE_CHITOBIOSE): H+ [inside] + Chitobiose [outside] = H+ [outside] + Chitobiose [inside]
